Cytosolic Fe-S cluster assembly factor NUBP2 (gene NUBP2, UniProt Q3MHY6, BMDBP01952)

Organism: Bos taurus
Type: enzyme
General function: Cell cycle control, cell division, chromosome partitioning
Specific function: Component of the cytosolic iron-sulfur (Fe/S) protein assembly (CIA) machinery. Required for maturation of extramitochondrial Fe-S proteins. The NUBP1-NUBP2 heterotetramer forms a Fe-S scaffold complex, mediating the de novo assembly of an Fe-S cluster and its transfer to target apoproteins. Negatively regulates cilium formation and structure.

Associated metabolites
Iron